(R)-3-hydroxybutanoate(out) + 2 Na(+)(out) = (R)-3-hydroxybutanoate(in) + 2 Na(+)(in)
Rhea reaction RHEA:72959

Left side:
- (R)-3-hydroxybutanoate [(R)-3-hydroxybutyrate] (outside): CHEBI:10983; formula C4H7O3, charge -1; SMILES C[C@@H](O)CC(=O)[O-]
- 2 x Na(+) [sodium(1+)] (outside): CHEBI:29101; formula Na, charge 1; SMILES [Na+]
Right side:
- (R)-3-hydroxybutanoate [(R)-3-hydroxybutyrate] (inside): CHEBI:10983; formula C4H7O3, charge -1; SMILES C[C@@H](O)CC(=O)[O-]
- 2 x Na(+) [sodium(1+)] (inside): CHEBI:29101; formula Na, charge 1; SMILES [Na+]
Reaction SMILES (left to right): C[C@@H](O)CC(=O)[O-].[Na+].[Na+]>>C[C@@H](O)CC(=O)[O-].[Na+].[Na+]
Status: approved, transport across a membrane, chemically balanced.

Enzymes curated in Swiss-Prot (5 proteins, 5 organisms):
- Danio rerio (Zebrafish) (Brachydanio rerio): slc5a8, Sodium-coupled monocarboxylate transporter 1 (Q3ZMH1; experimental; PMID:17255103)
- Homo sapiens (Human): SLC5A8, Sodium-coupled monocarboxylate transporter 1 (Q8N695; experimental; PMID:16805814)
- Mus musculus (Mouse): Slc5a8, Sodium-coupled monocarboxylate transporter 1 (Q8BYF6; by similarity)
- Xenopus laevis (African clawed frog): slc5a8, Sodium-coupled monocarboxylate transporter 1 (Q7SYH5; by similarity)
- Xenopus tropicalis (Western clawed frog) (Silurana tropicalis): slc5a8, Sodium-coupled monocarboxylate transporter 1 (Q5BL81; by similarity)

Literature: PMID:16805814
